XMP biosynthesis via salvage pathway in Brucella melitensis biotype 1 (strain ATCC 23456 / CCUG 17765 / NCTC 10094 / 16M)

Class: Purine metabolism

Sub-pathway: XMP from xanthine
Step 1 of 1: Xanthine-guanine phosphoribosyltransferase, gene gpt (BMEI0940), UniProt Q8YH64, EC 2.4.2.-, 2.4.2.22
  guanine + 5-phospho-alpha-D-ribose 1-diphosphate => GMP + diphosphate [RHEA:25424]
  xanthine + 5-phospho-alpha-D-ribose 1-diphosphate => XMP + diphosphate [RHEA:10800]
  hypoxanthine + 5-phospho-alpha-D-ribose 1-diphosphate => IMP + diphosphate [RHEA:17973]
  Cofactors: Mg(2+)
  Location: Cell inner membrane; Peripheral membrane protein
  Function: Purine salvage pathway enzyme that catalyzes the transfer of the ribosyl-5-phosphate group from 5-phospho-alpha-D-ribose 1-diphosphate (PRPP) to the N9 position of the 6-oxopurines guanine and xanthine to form the corresponding ribonucleotides GMP (guanosine 5'-monophosphate) and XMP (xanthosine 5'-monophosphate), with the release of PPi. To a lesser extent, also acts on hypoxanthine.
  Evidence for the pathway: by sequence model
